Possible Homo sapiens genes, matched automatically to the figure's text: TNF, IL16, FADD, TRAF2, TRADD, TRAF1, BID, BAX, BAD

Caption: Apoptotic signaling pathways as seen through death receptor ligation of TNFR or Fas (extrinsic signaling, type I cells) or through activation of the mitochondrial pathway through Bcl-2 family members (intrinsic signaling, type II cells).
Paper: Blockade of Apoptosis as a Rational Therapeutic Strategy for the Treatment of Sepsis. Alfred Ayala, et al. Novartis Found Symp. ;280:37-164. PMC1838573, F1
Pathway figure: Mitochondrial pathway through Bcl-2 family members
